2,2',4,4'-tetrabromodiphenyl ether
Azumapecten farreri, Comparative Toxicogenomics Database, MeSH C511295

2,2',4,4'-tetrabromodiphenyl ether affects the expression of mRNA:
- ER (PMID 22507668)
